Reaction: Phenylethyl alcohol + N,N-Dimethyl-4-nitrosoaniline <-> Phenylacetaldehyde + 4-(Hydroxylamino)-N,N-dimethylaniline (SABIO-RK)

Rhodococcus erythropolis: NDMA-dependent alcohol dehydrogenase (EC 1.1.99.36), P81747. Source: Nicotinoprotein (NADH-containing) alcohol dehydrogenase from Rhodococcus erythropolis DSM 1069: an efficient catalyst for coenzyme-independent oxidation of a broad spectrum of alcohols and the interconversion of alcohols and aldehydes (PMID 10784035).
  - N,N-Dimethyl-4-nitrosoaniline + Phenylethyl alcohol => 4-(Hydroxylamino)-N,N-dimethylaniline + Phenylacetaldehyde; rate law Allosteric feedback inhibition; pH 7, 20 °C; concentration(N,N-Dimethyl-4-nitrosoaniline) 2.8e-05 M, Ki(Phenylethyl alcohol) 0.0022 M, concentration(Phenylethyl alcohol) 1e-06 to 0.2 M, Km(Phenylethyl alcohol) 7e-06 M, Vmax 4.333e-05 mol s^-1 g^-1, Vmax/Km(Phenylethyl alcohol) 6517 s^-1 g^-1